A drug

## Properties
- Formula: C15H9FN2O3
- Exact mass: 284.0597
- Mol weight: 284.24

## Efficacy
- Duchenne muscular dystrophy therapeutic agent

The drug described above: Ataluren (JAN/USAN/INN)
KEGG drug D09323
Also called: Translarna (TN)

## Classification
- Anatomical Therapeutic Chemical (ATC) classification > M MUSCULO-SKELETAL SYSTEM > M09 OTHER DRUGS FOR DISORDERS OF THE MUSCULO-SKELETAL SYSTEM > M09A OTHER DRUGS FOR DISORDERS OF THE MUSCULO-SKELETAL SYSTEM > M09AX Other drugs for disorders of the musculo-skeletal system > M09AX03 Ataluren
- New drug approvals in Europe [br08329.html] > European public assessment reports (EPAR) authorised medicine

## Comment
- Treatment of disorders caused by nonsense (premature stop codon) mutations
- ATC code: M09AX03

## Cross-references
- CAS: 775304-57-9
- PubChem: 96026003
- PDB-CCD: JBF[PDBj]
- LigandBox: D09323
